Complex: EED-EZH2 complex
Species: Homo sapiens
Database: CORUM
Description: The results support a model in which ESC-E(Z)-mediated H3-K27 methylation serves as a signal for the recruitment of the PRC1 complex by facilitating PC binding.
Synonyms: ESC-E(Z) complex; H3-specific methyltransferase complex
Functions: nucleus; DNA topological change; protein methylation; RNA biosynthetic process; chromosome organization
Purification: anti bait coimmunoprecipitation; molecular sieving; chromatography technology
Reference: PMID 12351676

Subunits (5):
- AEBP2 (AE binding protein 2): Zinc finger protein AEBP2
- EED (embryonic ectoderm development): Polycomb protein EED
- EZH2 (enhancer of zeste 2 polycomb repressive complex 2 subunit): Histone-lysine N-methyltransferase EZH2
- RBBP4 (RB binding protein 4, chromatin remodeling factor): Histone-binding protein RBBP4
- SUZ12 (SUZ12 polycomb repressive complex 2 subunit): Polycomb protein SUZ12
